MNXR202524: reaction in the MetaNetX namespace

Reaction: NADH + 1-hydroxy-4-(methythio)butan-2-one + H(+) + NH4(+) = (S)-methioninol + NAD(+) + H2O
Mass and charge balanced.
Compounds:
- NADH (MNXM10; chebi:57945), C21H27N7O14P2, charge -2, SMILES NC(=O)C1=CN([C@@H]2O[C@H](COP(=O)([O-])OP(=O)([O-])OC[C@H]3O[C@@H](N4C=NC5=C4N=CN=C5N)[C@H](O)[C@@H]3O)[C@@H](O)[C@H]2O)C=CC1
- 1-hydroxy-4-(methythio)butan-2-one (MNXM1379556; chebi:195451), C5H10O2S, charge 0, SMILES CSCCC(=O)CO
- H(+) (MNXM1; mnx:PROTON), H, charge 1, SMILES [H+]
- NH4(+) (MNXM729302; chebi:28938), H4N, charge 1, SMILES [H][N+]([H])([H])[H]
- (S)-methioninol (MNXM1379555; chebi:195450), C5H14NOS, charge 1, SMILES CSCC[C@H]([NH3+])CO
- NAD(+) (MNXM8; chebi:57540), C21H26N7O14P2, charge -1, SMILES NC(=O)C1=CC=C[N+]([C@@H]2O[C@H](COP(=O)([O-])OP(=O)([O-])OC[C@H]3O[C@@H](N4C=NC5=C4N=CN=C5N)[C@H](O)[C@@H]3O)[C@@H](O)[C@H]2O)=C1
- H2O (WATER; mnx:WATER), H2O, charge 0, SMILES [H]O[H]

The same reaction in each source database:
- Rhea 76811: (S)-methioninol + NAD(+) + H2O = 1-hydroxy-4-(methythio)butan-2-one + NH4(+) + NADH + H(+)
